Dapk3 (MGI:MGI:1203520)
Organism: Mus musculus
Type: Gene Ontology causal activity model

Annotated activities:
- Dapk3 has kinase activity [sequence orthology: PMID 18310078]
- Dapk3 acts causally upstream of or within apoptotic signaling pathway [genetic interaction: PMID 12917339]
Other statements:
- Dapk3 (located in PML body) [direct assay: PMID 12917339]